DRAP1 (DR1 associated protein 1)
Homo sapiens, CollecTRI

Content: signed transcription factor to target gene interactions collected from curated and text-mined resources

Targets with no sign in the literature, counted as activated by default (1):
- TBP (TATA-box binding protein): TRRUST; PMID 15509807
